Reaction: H2O + Acceptor + 1,8-Diaminooctane <-> NH3 + Reduced acceptor + 8-Aminooctanal (SABIO-RK)

Paracoccus denitrificans: methylamine dehydrogenase (amicyanin) (EC 1.4.9.1).
  H2O + Acceptor + 1,8-Diaminooctane => NH3 + Reduced acceptor + 8-Aminooctanal; rate law Michaelis-Menten; recombinant; pH 7.5, 30 °C; concentration(Acceptor) 0.0048 M, concentration(Acceptor) 0.00017 M, Km(1,8-Diaminooctane) 0.00034 ± 9.8e-05 M, concentration(unknown compound) 1.6e-08 M, kcat 11 ± 1 s^-1
Paracoccus denitrificans: methylamine dehydrogenase (amicyanin) (EC 1.4.9.1), mauA (P22619), mauB (P29894), mauB (P29894). Source: Conversion of Methylamine Dehydrogenase to a Long-Chain Amine Dehydrogenase by Mutagenesis of a Single Residue (PMID 10985763).
  1,8-Diaminooctane + Acceptor + H2O => NH3 + Reduced acceptor + 8-Aminooctanal
  values for wildtype, pH 7.5, 30.0 °C: Km(1,8-Diaminooctane) 0.00034 M, kcat(1,8-Diaminooctane) 11 s^-1
  values for mutant alpha F55A, pH 7.5, 30.0 °C: Km(1,8-Diaminooctane) 9e-06 M, kcat(1,8-Diaminooctane) 38 s^-1